MNXR107321: 1,4-alpha-D-glucan:1,6-alpha-D-glucan 6-alpha-D-glucosyltransferase

Reaction: Amylose [side 1] + Dextran [side 2] = Amylose [side 2] + Dextran [side 1]
Mass and charge balanced. Transport between compartments.
EC numbers: 2.4.1.2 (dextrin dextranase)

The same reaction in each source database:
- KEGG R02121#2 (1,4-alpha-D-glucan:1,6-alpha-D-glucan 6-alpha-D-glucosyltransferase): Dextran [inside] + Amylose [outside] <=> Dextran [outside] + Amylose [inside]
